# BMP4-BGN complex

Organism: Homo sapiens

## Subunits
Biglycan (BGN, UniProt P21810). May be involved in collagen fiber assembly.
Bone morphogenetic protein 4 (BMP4, UniProt P12644). Induces cartilage and bone formation. Also act in mesoderm induction, tooth development, limb formation and fracture repair. Acts in concert with PTHLH/PTHRP to stimulate ductal outgrowth during embryonic mammary development and to inhibit hair follicle induction (By similarity).